ethyl 3-phenylglycidate
Mus musculus, Comparative Toxicogenomics Database, MeSH C043180

Interactions in context:
- NFE2L2 protein results in decreased susceptibility to ethyl 3-phenylglycidate (PMID 20932822)
